# SRD5A1
Organism: Homo sapiens

Complexes listed under this subunit:
Dihydrotestosterone_bySRD5A1: SRD5A1 [CellChatDB, CellPhoneDB]